MNXR182796: TrnRxn_cpd30796

Reaction: Trisodium citrate dihydrate [side 1] = Trisodium citrate dihydrate [side 2]
Mass and charge balanced. Transport between compartments.
Compounds:
- Trisodium citrate dihydrate (MNXM730069; seedM:cpd30796)

The same reaction in each source database:
- ModelSEED rxn39192 (TrnRxn_cpd30796): Trisodium citrate dihydrate [inside] = Trisodium citrate dihydrate [outside]
